Ptprd (MGI:MGI:97812)
Organism: Mus musculus
Type: Gene Ontology causal activity model

Annotated activities:
- Ptprd acts causally upstream of or within negative regulation of receptor signaling pathway via JAK-STAT [mutant phenotype: PMID 24843164]
- Ptprd acts causally upstream of or within regulation of immune response [mutant phenotype: PMID 24843164]
- Ptprd has protein binding; input Slitrk3 [physical interaction: PMID 29107521]